Deciphering the impact and mechanism of Trikatu, a spices-based formulation on alcoholic liver disease employing network pharmacology analysis and in vivo validation
Deciphering the impact and mechanism of Trikatu, a spices-based formulation on alcoholic liver disease employing network pharmacology analysis and in vivo validation. Ruchi Sharma, et al. Front Nutr. 2022;9:1063118. PMC9709420, F6

Pathway mapping of the TC protein targets in the ALD pathway. Mapping of the protein targets location of TC in the ALD pathway. The mapped proteins are highlighted in yellow boxes.

Text mining of the figure suggests these Homo sapiens genes: HAL, FADD, CAT, APP, MAK
